apalutamide
organism not stated, Comparative Toxicogenomics Database, MeSH C572045

Apalutamide binds to protein:
- AR (PMID 31538772)
